Relations of Homo sapiens PHKG2 in Comparative Toxicogenomics Database, through Pathway Commons
Gene-to-gene relations here were derived automatically, often by joining two papers through a shared chemical. They need not mean that one gene acts on the other.

PHKG2 has its expression controlled by PPARA [PMID 19710929].
PHKG2 is affected by 4,4'-sulfonyldiphenol [PMID 31121516]; Arsenic Trioxide [PMID 20458559]; CGP 52608 [PMID 28238834]; N(alpha)-methyl-L-tryptophan [PMID 31054353]; all-trans-retinoic acid [PMID 33167477]; aristolochic acid A [PMID 33212167]; atrazine [PMID 22378314]; cadmium dichloride [PMID 12160620]; disodium selenite [PMID 18175754]; doxorubicin [PMID 29803840]; ivermectin [PMID 32959892]; ozone [PMID 35430440]; pirinixic acid [PMID 19710929]; sodium arsenite [PMID 22714537, 29361514]; titanium dioxide [PMID 34973136]; valproic acid [PMID 25979313, 29154799].
PHKG2 is in a complex with RORA.